Target: FAM131A
Organism: Homo sapiens
Identifier: Q6UXB0
Protein name: Protein FAM131A

Regulation collected from pathway and interaction resources:
1. AR (Androgen receptor) regulates transcription of FAM131A [HTRIdb; PMID 20610535]

Intercellular roles and location: intracellular, secreted